Organism: Homo sapiens
Source: miRTarBase
Content: experimentally tested microRNA to target interactions; genes are those of the organism named

Repressed targets with strong evidence (1):
- DNMT1 (DNA methyltransferase 1): Microarray, qRT-PCR, Western blot; PMID 26047583

Weak evidence from HITS-CLIP, PMID 19536157 (7):
- SENP1 (SUMO specific peptidase 1)
- ANKRD6 (ankyrin repeat domain 6)
- BTLA (B and T lymphocyte associated)
- TP53 (tumor protein p53)
- IFT54 (intraflagellar transport 54)
- IGFBP5 (insulin like growth factor binding protein 5)
- ZNF460 (zinc finger protein 460)

Weak evidence from HITS-CLIP, PMID 23313552 (4):
BAMBI, CIAO1, NDUFS3, RIMOC1

Weak evidence from HITS-CLIP, PMID 23824327 (35):
ANTXR2, ATXN3, BBS9, BNC2, CNOT2, CYP20A1, DARS1, DNAAF10, FASN, FXR1, GATM, IP6K2, KLHL28, LHX9, LRAT, LYRM2, MYO6, OTUB2, PCP4L1, PDE1A, PIGM, PSPC1, PTPRM, RBM12B, RFX3,
SDC1, SEPSECS, SLC6A4, SLCO4C1, SMCHD1, SMOC1, SRSF2, TBCA, ULK2, ZNF440

Weak evidence from HITS-CLIP, PMID 27418678 (3):
FOXP1, LANCL3, ZNF446

Weak evidence from PAR-CLIP, PMID 20371350 (6):
DYNLL2 GLO1 MYLIP REL ZBED3 ZNF703

Weak evidence from PAR-CLIP, PMID 21572407 (3):
CHIC1, CLIP4, EIF5A2

Weak evidence from PAR-CLIP, PMID 22012620 (4):
- BTG1 (BTG anti-proliferation factor 1)
- EDIL3 (EGF like and discoidin domains 3)
- SLC2A9 (solute carrier family 2 member 9)
- UNK (unk zinc finger)

Weak evidence from PAR-CLIP, PMID 22100165 (29):
OR2D2, TNRC6C, EXD2, BMPR1A, ZNF555, CD200R1, TSPAN14, ZNF439, POLR1B, PTPN2, GPR63, SLC25A44, VKORC1L1, SHOC2, POP4, BRCC3, CRACD, GTPBP4, TMEM167B, SEC14L3, LUZP1, ABHD2, CREBBP, KLF12, ZNF84,
SLC45A4, GMFB, PCDH9, HEY2

Weak evidence from PAR-CLIP, PMID 22291592 (3):
- SEMA7A (semaphorin 7A (JohnMiltonHagen blood group))
- RGS17 (regulator of G protein signaling 17)
- LTB4R2 (leukotriene B4 receptor 2)

Weak evidence from PAR-CLIP, PMID 23446348 (3):
- DCTN4 (dynactin subunit 4)
- HMGN2 (high mobility group nucleosomal binding domain 2)
- ID2 (inhibitor of DNA binding 2)

Weak evidence from PAR-CLIP, PMID 23592263 (3):
ANKH, MCL1, STS

Weak evidence from PAR-CLIP, PMID 23708386 (1):
- RELT (RELT TNF receptor)

Weak evidence from PAR-CLIP, PMID 24398324 (2):
QKI, SFT2D2

Weak evidence from PAR-CLIP, PMID 26701625 (2):
- SLC7A5 (solute carrier family 7 member 5)
- RNF40 (ring finger protein 40)

Weak evidence from PAR-CLIP, PMID 27292025 (4):
- CAPZA1 (capping actin protein of muscle Z-line subunit alpha 1)
- DNAJB9 (DnaJ heat shock protein family (Hsp40) member B9)
- SLC38A9 (solute carrier family 38 member 9)
- ZMIZ1 (zinc finger MIZ-type containing 1)

microRNA: hsa-miR-1264
